GREB1: innate immunity interactions
Curated in InnateDB. Organism: Homo sapiens.

- ESR1 physically associates with GREB1 promoter (physical association; GREB1 DNA). chromatin immunoprecipitation assay, epithelial cell, breast adenocarcinoma cell line, PMID 24290378
- FOXA1 physically associates with GREB1 promoter (physical association; GREB1 DNA). chromatin immunoprecipitation assay, epithelial cell, medullary breast carcinoma cell, PMID 24290378